One subsystem of Koduru2022 - Lactococcus lactis subsp. lactis IL1403 (BioModels MODEL2210190010), a genome-scale metabolic model of Lactococcus lactis: 12 reactions and 11 genes.

1. butyraldehyde:NAD+ oxidoreductase (CoA-acetylating), EC 1.2.1.10
   Butanoyl-CoA + H + Nicotinamide adenine dinucleotide reduced <=> Butanal + Coenzyme_A + NAD+  (cytoplasm)
   Genes: COBRAProtein7 [L13145]

2. acetoin dehydrogenase complex, E1 component, beta subunit, EC 2.3.1.190
   (R)-Acetoin + Coenzyme_A + NAD+ => Acetaldehyde + Acetyl_CoA + H + Nicotinamide adenine dinucleotide reduced  (cytoplasm)
   Genes: COBRAProtein383 [L0033]

3. 2 aceto 2 hydroxybutanoate synthase, EC 2.2.1.6
   2_Oxobutanoate + H + Pyruvate => S 2 Aceto 2 hydroxybutanoate + CO2  (cytoplasm)
   Genes: COBRAProtein18 [L210]

4. 2 methylbutanoyl p acyl kinase, EC 2.7.2.1
   2 methylbutanoyl p + ADP => 2 methyl butanoic acid + ATP  (cytoplasm)
   Genes: COBRAProtein19 [L0224] or COBRAProtein20 [L73818]

5. 2 methylbutanal dehydrogenase acid forming, EC 1.1.1.1
   2_Methylbutanal + H2O + NAD+ <=> 2 methyl butanoic acid + 2 H + Nicotinamide adenine dinucleotide reduced  (cytoplasm)

6. isovaleryl p acyl kinase, EC 2.7.2.1
   ADP + isovaleryl_phosphate => 3 methylbutanoic acid + ATP  (cytoplasm)
   Genes: COBRAProtein19 [L0224] or COBRAProtein20 [L73818]

7. isobutyryl p acyl kinase, EC 2.7.2.1
   ADP + isobutyryl_phosphate => 2 methylpropanoic acid + ATP  (cytoplasm)
   Genes: COBRAProtein19 [L0224] or COBRAProtein20 [L73818]

8. acetolactate decarboxylase, EC 4.1.1.5
   (S)-2-Acetolactate + H => (R)-Acetoin + CO2  (cytoplasm)
   Genes: COBRAProtein22 [L0322] or COBRAProtein21 [L0321]

9. acetoin dehydrogenase, EC 1.1.1.303
   (R)-Acetoin + NAD+ <=> Diacetyl + H + Nicotinamide adenine dinucleotide reduced  (cytoplasm)
   Genes: COBRAProtein33 [L118271]

10. R R butanediol dehydrogenase, EC 1.1.1.4
   (R,R)-2,3-Butanediol + NAD+ <=> (R)-Acetoin + H + Nicotinamide adenine dinucleotide reduced  (cytoplasm)
   Genes: COBRAProtein110 [L117145]

11. alcohol dehydrogenase (2-Methylbutanol), EC 1.1.1.1
   2-methylbutanol + NAD+ <=> 2_Methylbutanal + H + Nicotinamide adenine dinucleotide reduced  (cytoplasm)
   Genes: COBRAProtein68 [L190278] or COBRAProtein69 [L123116] or COBRAProtein7 [L13145]

12. 3-methylbutanol dehydrogenase, EC 1.1.1.1
   3_methylbutanal + H + Nicotinamide adenine dinucleotide reduced <=> 3-methylbutanol + NAD+  (cytoplasm)
   Genes: COBRAProtein68 [L190278] or COBRAProtein69 [L123116] or COBRAProtein7 [L13145]

Subsystem: Butanoate metabolism